# Tositumomab (INN)
KEGG drug D08621

[Properties]
* Type: Monoclonal antibody

[Efficacy]
* Antineoplastic, Immunomodulator, Anti-CD20 antibody

[Targets]
* CD20

[Pathways of the targets]
* Hematopoietic cell lineage (hsa04640)

[Classification]
* Target-based classification of drugs > Cell surface molecules and ligands > Other cell surface molecules > CD molecules > CD20

[Cross-references]
* CAS: 208921-02-2
* PubChem: 96025305
* J-GLOBAL: J2.415.688E
